large subunit 5S ribosomal RNA
KEGG ortholog K01981
Symbol: LSU5S

Pathways:
* Ribosome biogenesis in eukaryotes (map03008)
* Ribosome (map03010)

Functional classification:
* KEGG Orthology (KO) > Brite Hierarchies > Protein families: genetic information processing > Ribosome
* KEGG Orthology (KO) > Brite Hierarchies > RNA family > Non-coding RNAs
* Ribosome > Ribosomal RNAs > Eukaryotes
* Non-coding RNAs > Ribosomal RNA > Eukaryotic rRNA

Genes in model organisms:
* Homo sapiens (human): RNA5S1, RNA5S2, RNA5S3, RNA5S4, RNA5S5, RNA5S6, RNA5S7, RNA5S8, RNA5S9, RNA5S10, RNA5S11, RNA5S12, RNA5S13, RNA5S14, RNA5S15, RNA5S16, RNA5S17, 124905422, 124905424, 124905425, 124905426, 124905427, 124905428, 124905429, 124905430, 124905431, 124905432, 124905433, 124905434, 124905435, 124905436, 124905437, 124905438, 124905754, 124905755, 124905756, 124905757, 124905758, 124905759, 124905760, 124905761, 124905762, 124905763, 124905764, 124905765, 124905768, 124905769, 124905770, 124905771, 124905772, 124905773, 124905774, 124905775, 124905776, 124905777, 124905778, 124905779, 124905780, 124905781, 124905782, 124905783, 124905784, 124905785, 124905786, 124905787, 124905788, 124905791, 124905792, 124905793, 124905794, 124905795, 124905796, 124905797, 124905798, 124905800, 124905801, 124905802, 124905803, 124905804, 124905805, 124905807, 124905819, 124905822, 124905823, 124905824, 124905825, 124905826, 124905827, 124905828, 124905829, 124905830, 124905831, 124905832, 124905833, 124905834, 124905835, 124905836, 124905837, 124905838, 124905839, 124905840, 124905841, 124905842, 124905843, 124905844, 124905845, 124905846
* Mus musculus (house mouse): n-R5s100, n-R5s103, n-R5s104, n-R5s105, n-R5s108, n-R5s110, n-R5s111, n-R5s113, Gm25018, n-R5s117, n-R5s121, n-R5s122, n-R5s123, n-R5s124, n-R5s128, Gm26391, n-R5s133, n-R5s134, n-R5s136, n-R5s138, n-R5s139, Gm22109, n-R5s141, n-R5s142, n-R5s143, n-R5s144, Gm25212, n-R5s146, Gm22291, Gm23284, n-R5s149, n-R5s151, n-R5s106, n-R5s118, Gm24312, n-R5s130, n-R5s101, n-R5s129, n-R5s112, n-R5s120, n-R5s125, n-R5s102, n-R5s114, n-R5s119, n-R5s107, n-R5s131, n-R5s115, n-R5s109, n-R5s211, n-R5s58, n-R5s64, n-R5s33, n-R5s28, n-R5s25, n-R5s2, n-R5s13, n-R5s194, n-R5s195, n-R5s185, n-R5s162, Rn5s
* Drosophila melanogaster (fruit fly): 5SrRNA:CR33353, 5SrRNA:CR33354, 5SrRNA:CR33355, 5SrRNA:CR33357, 5SrRNA:CR33358, 5SrRNA:CR33359, 5SrRNA:CR33360, 5SrRNA:CR33361, 5SrRNA:CR33362, 5SrRNA:CR33364, 5SrRNA:CR33365, 5SrRNA:CR33366, 5SrRNA:CR33367, 5SrRNA:CR33368, 5SrRNA:CR33369, 5SrRNA:CR33370, 5SrRNA:CR33372, 5SrRNA:CR33373, 5SrRNA:CR33374, 5SrRNA:CR33375, 5SrRNA:CR33376, 5SrRNA:CR33377, 5SrRNA:CR33378, 5SrRNA:CR33379, 5SrRNA:CR33380, 5SrRNA:CR33381, 5SrRNA:CR33382, 5SrRNA:CR33383, 5SrRNA:CR33384, 5SrRNA:CR33385, 5SrRNA:CR33386, 5SrRNA:CR33387, 5SrRNA:CR33388, 5SrRNA:CR33389, 5SrRNA:CR33390, 5SrRNA:CR33391, 5SrRNA:CR33392, 5SrRNA:CR33393, 5SrRNA:CR33394, 5SrRNA:CR33395, 5SrRNA:CR33396, 5SrRNA:CR33397, 5SrRNA:CR33398, 5SrRNA:CR33399, 5SrRNA:CR33400, 5SrRNA:CR33401, 5SrRNA:CR33402, 5SrRNA:CR33403, 5SrRNA:CR33404, 5SrRNA:CR33405, 5SrRNA:CR33406, 5SrRNA:CR33407, 5SrRNA:CR33408, 5SrRNA:CR33409, 5SrRNA:CR33410, 5SrRNA:CR33411, 5SrRNA:CR33412, 5SrRNA:CR33413, 5SrRNA:CR33414, 5SrRNA:CR33415, 5SrRNA:CR33417, 5SrRNA:CR33418, 5SrRNA:CR33419, 5SrRNA:CR33420, 5SrRNA:CR33421, 5SrRNA:CR33422, 5SrRNA:CR33423, 5SrRNA:CR33424, 5SrRNA:CR33425, 5SrRNA:CR33426, 5SrRNA:CR33427, 5SrRNA:CR33428, 5SrRNA:CR33429, 5SrRNA:CR33430, 5SrRNA:CR33431, 5SrRNA:CR33432, 5SrRNA:CR33433, 5SrRNA:CR33434, 5SrRNA:CR33435, 5SrRNA:CR33436, 5SrRNA:CR33437, 5SrRNA:CR33438, 5SrRNA:CR33439, 5SrRNA:CR33440, 5SrRNA:CR33441, 5SrRNA:CR33442, 5SrRNA:CR33443, 5SrRNA:CR33444, 5SrRNA:CR33445, 5SrRNA:CR33446, 5SrRNA:CR33447, 5SrRNA:CR33448, 5SrRNA:CR33449, 5SrRNA:CR33450, 5SrRNA:CR33451, 5SrRNA:CR33452
* Caenorhabditis elegans (nematode): rrn-4.16, rrn-4.15, rrn-4.12, rrn-4.13, rrn-4.14, rrn-4.7, rrn-4.8, rrn-4.9, rrn-4.10, rrn-4.11, rrn-4.1, rrn-4.2, rrn-4.3, rrn-4.4, rrn-4.5, rrn-4.6
* Saccharomyces cerevisiae (budding yeast): RDN5-1, RDN5-2, RDN5-3, RDN5-4, RDN5-5, RDN5-6
* Arabidopsis thaliana (thale cress): ArthCr091
* Rattus norvegicus (rat): Rn5s
* Schizosaccharomyces pombe (fission yeast): SPOM_SPRRNA.26, SPOM_SPRRNA.04, SPOM_SPRRNA.05, SPOM_SPRRNA.06, SPOM_SPRRNA.10, SPOM_SPRRNA.14, SPOM_SPRRNA.29, SPOM_SPRRNA.30, SPOM_SPRRNA.31, SPOM_SPRRNA.33, SPOM_SPRRNA.41, SPOM_SPRRNA.36, SPOM_SPRRNA.38, SPOM_SPRRNA.11, SPOM_SPRRNA.12, SPOM_SPRRNA.13, SPOM_SPRRNA.15, SPOM_SPRRNA.16, SPOM_SPRRNA.17, SPOM_SPRRNA.18, SPOM_SPRRNA.19, SPOM_SPRRNA.20, SPOM_SPRRNA.34, SPOM_SPRRNA.39, SPOM_SPRRNA.28, SPOM_SPRRNA.40, SPOM_SPRRNA.24, SPOM_SPRRNA.07, SPOM_SPRRNA.03, SPOM_SPRRNA.27, SPOM_SPRRNA.35, SPOM_SPRRNA.37
* Oryza sativa japonica (Japanese rice): OrsajCr116, OrsajCr117, rrn5

References:
* Nielsen JN et al. Transcription of human 5S rRNA genes is influenced by an upstream DNA sequence. Nucleic Acids Res 21:3631-6 (1993) PMID:8367278
* Ishizuka A et al. A Drosophila fragile X protein interacts with components of RNAi and ribosomal proteins. Genes Dev 16:2497-508 (2002) doi:10.1101/gad.1022002
